Pathway figure: GA biosynthesis and isoprenoid pathway mRNAs in SRB suspensor and embryo proper regions
Paper: Comparative analysis of embryo proper and suspensor transcriptomes in plant embryos with different morphologies. Min Chen, et al. Proc Natl Acad Sci U S A. 2021 Feb 9;118(6):e2024704118. PMC8017943, F4
Candidate Homo sapiens genes, from OCR of the figure and alias matching: DIP, RGL1, RGL2

Caption: GA biosynthesis and isoprenoid pathway mRNAs in SRB suspensor and embryo proper regions. (A) GA and MEP pathways, and fold-change levels (number in red squares) of pathway mRNAs. GA pathway, MEP pathway, and enzyme intracellular locations were taken from published information (–). Enzyme intracellular localizations were confirmed using the DeepLoc machine learning tool () (SI Appendix, Materials and Methods and Dataset S3). Suspensor and adjacent embryo proper cell model is based on representation of enzyme, receptor, and transporter mRNAs in these embryo regions (A and C). GA efflux and influx from the suspensor to the embryo proper is based on classical experiments with SRB embryos, suggesting that GA is transferred from the suspensor to the embryo proper (, ). (B) The interaction of GA, GA receptors (GID), and DELLA in GA signaling pathway (). (C) Representation of GA transporter, receptor, and DELLA mRNAs in suspensor and embryo proper. (D) GA biosynthesis enzyme, MEP pathway enzyme, and GA signaling protein abbreviations. Enzyme abbreviations are defined in SI Appendix, Table S1.
